Glutathione S-transferase A (EC 2.5.1.18): catalytic mechanism

Glutathione transferase (GST) is a detoxification enzyme found in the liver. GSTs are the most important enzymes involved in the metabolism of electrophilic xenobiotic/endobiotic compounds. These enzymes are able to catalyze the nucleophilic addition of glutathione (GSH) sulfur thiolate to a wide range of electrophilic substrates, building up a less toxic and more soluble compound. Classes alpha, pi, and mu are the most extensively studied GSTs. GSTA and GSTP are similar in active site residues and have the same mechanism for glutathione transfer.
Reference protein: Glutathione S-transferase P, GSTP1 (P09211) of Homo sapiens (Human)
Reaction: glutathionate(1-) (CHEBI:57925) + organic halide (CHEBI:17792) => halide anion (CHEBI:16042) + S-substitued glutathione(1-) (CHEBI:90779) + hydron (CHEBI:15378)

Catalytic residues:
- Arg15 (Arg15 in PDB 1pkw chain A, CATH 3.40.30.10): electrostatic stabiliser
- Tyr9 (Tyr9 in PDB 1pkw chain A, CATH 3.40.30.10): hydrogen bond donor, modifies pKa
- Tyr8 (Tyr7 in PDB 1pgt chain A, CATH 3.40.30.10): proton acceptor, proton donor

Mechanism proposal 1 (rating 3 of 3): This is the mechanism of the activation of the prodrug canfosfamide. A proton is transferred from the Tyr7 hydroxyl group to the canfosfamide COO- oxygen atom via a water molecule bridge. Then the negatively charged Tyr7 works as a base and receives a proton from the substrates α-C atom. Lastly, we observe the breaking of the bond between canfosfamides β-C and the adjacent oxygen and the consequent release of the phosphorodiamidate.
Step 1. Tyr7 gets deprotonated by the canfosfamide COO- end through a water bridge molecule.
Step 2. Tyr7 works as a base and receives a proton from canfosfamides α-C atom.
Step 3. The bond between canfosfamide β-C and the adjacent oxygen breaks and consequentially releases the phosphorodiamidate.
Chemical components: native state of enzyme regenerated, overall product formed, unimolecular elimination by the conjugate base, intramolecular rearrangement, proton transfer
References: doi:10.2210/pdb1PGT/pdb; Mechanism of glutathione transferase P1-1-catalyzed activation of the prodrug canfosfamide (TLK286, TELCYTA). (PMID:24066958); Glutathione transferase classes alpha, pi, and mu: GSH activation mechanism. (PMID:20853826)

Mechanism proposal 2 (rating 3 of 3): GSH transfers its GSH-SH proton onto its GSH-COO- through a proton transfer mediated by a water molecule. A water molecule deprotonates the thiolate and brigdes the proton to the carboxylate part of the GSH molecule. This reaction activates GSH to attack the electrophilic substrate being metabolised. The Tyr9 and Arg15 stabilize the GSH and the transition state.
Step 1. Tyr9 lowers the pKa of the thiolate and a water molecule deprotonates the thiolate bridging the proton to the GSH-COO- part of the molecule.
Step 2. The hydronium intermediate collapses and the GSH sulphur atom nucleophilically attacks the electrophile which is being metabolised.
Chemical components: overall product formed, bimolecular nucleophilic substitution, intermediate collapse, overall reactant used, intermediate formation, proton transfer
References: New crystal structures of human glutathione transferase A1-1 shed light on glutathione binding and the conformation of the C-terminal helix. (PMID:16421451); Glutathione transferase classes alpha, pi, and mu: GSH activation mechanism. (PMID:20853826); Mechanism of glutathione transferase P1-1-catalyzed activation of the prodrug canfosfamide (TLK286, TELCYTA). (PMID:24066958); doi:https://doi.org/10.1021/jp908251z
